Transport Inner Membrane in Escherichia coli 55989
Subsystem of iEC55989_1330, a genome-scale metabolic model of Escherichia coli 55989. It holds 8 reactions and 6 genes.

- L-tartrate [periplasm] ⇌ L-tartrate [cytosol]. Tartrate facilitated transport periplasm, no gene assigned. MetaNetX MNXR104724.
- ATP [cytosol] + L Cystine [periplasm] + H2O [cytosol] → ADP [cytosol] + L Cystine [cytosol] + H+ [cytosol] + Phosphate [cytosol]. L cystine uptake via ABC system periplasm (EC 3.6.3.21), no gene assigned. MetaNetX MNXR97003.
- Aminoimidazole-riboside [periplasm] ⇌ Aminoimidazole-riboside [cytosol]. Aminoimidazole riboside facilitated transport periplasm, no gene assigned. MetaNetX MNXR95648.
- 2 H+ [periplasm] + Oxaloacetate [periplasm] → 2 H+ [cytosol] + Oxaloacetate [cytosol]. Oxaloacetate transport via proton symport 2 H  periplasm, encoded by dctA [EC55989_3975]. MetaNetX MNXR102101.
- Deoxyribose [periplasm] + H+ [periplasm] ⇌ Deoxyribose [cytosol] + H+ [cytosol]. Deoxy D ribose transport via proton symport periplasm, encoded by deoP [EC55989_4932]. MetaNetX MNXR97784.
- 4-Hydroxyphenylacetate [periplasm] + H+ [periplasm] → 4-Hydroxyphenylacetate [cytosol] + H+ [cytosol]. 4 hydroxyphenylacetate transport in via proton symport periplasm, encoded by EC55989_4444. MetaNetX MNXR95020.
- Cellobiose [periplasm] + Phosphoenolpyruvate [cytosol] → Cellobiose 6 phosphate [cytosol] + Pyruvate [cytosol]. Cellobiose transport via PEPPyr  periplasm, encoded by EC55989_1670 and EC55989_1671 and EC55989_1672. MetaNetX MNXR96759.
- Phosphoenolpyruvate [cytosol] + Salicin [periplasm] → Pyruvate [cytosol] + Salicin 6-phosphate [cytosol]. Salicin transport via PEPPyr  periplasm, encoded by EC55989_1670 and EC55989_1671 and EC55989_1672. MetaNetX MNXR104266.